# Amcinafide (USAN/INN)
KEGG drug D02887

## Properties
* Formula: C29H33FO6
* Exact mass: 496.2261
* Mol weight: 496.57

## Efficacy
* Anti-inflammatory

## Cross-references
* CAS: 7332-27-6
* PubChem: 17397044
* LigandBox: D02887
* NIKKAJI: J8.924I
